MAFG (Homo sapiens): relations recorded in PhosphoSitePlus

MAFG has its phosphorylation controlled by MAPK3 [PMID 20068231, 20860994, 21712546, 22067460, 23186163, 23312004 and 6 more].